Curated chemical-gene interactions, Comparative Toxicogenomics Database
Organism: Mus musculus

The compound results in decreased expression of mRNA:
- Areg, Reg1 (PMID 15940630)

Interactions in context:
- [the compound co-treated with loxtidine] results in decreased expression of AREG mRNA (PMID 15940630)
- [the compound co-treated with loxtidine] results in decreased expression of REG1 mRNA (PMID 15940630)

Compound: YF 476 (MeSH C104428)
